Pathway figure: Lipid metabolism enzymes and P2X7R modulation
Paper: Lipid metabolism modulation by the P2X7 receptor in the immune system and during the course of infection: new insights into the old view. Helio Miranda Costa-Junior, et al. Purinergic Signal. 2011 Dec;7(4):381-392. PMC3224635, Fig. 1

Caption: Lipid metabolism enzymes and P2X7R modulation. a Backbone of a glycerol phospholipid, indicating the biochemical site of cleavage by each phospholipase enzyme and the resulting products. b Backbone of sphingomyelin, indicating the biochemical site of cleavage of neutral sphingomyelinase to generate the product ceramide. The site phosphorylated by ceramide kinase is also indicated. c Representation of P2X7R activation by endogenous ATP or specific purinergic agonists, triggering different lipid enzyme pathways in several cell types. The response specificity of each lipid pathway depends on cell type, and the details of these pathway steps are unclear
